# large subunit ribosomal protein L5
KEGG ortholog K02931
Symbol: RP-L5, MRPL5, rplE

[Pathways]
* Ribosome (map03010)

[Functional classification]
* KEGG Orthology (KO) > Brite Hierarchies > Protein families: genetic information processing > Ribosome
* Ribosome > Ribosomal proteins > Mitochondria/ Chloroplast > Large subunit
* Ribosome > Ribosomal proteins > Bacteria > Large subunit
* Ribosome > Ribosomal proteins > Archaea > Large subunit
* Ribosomal proteins [br01610.html] > Ribosomal proteins in prokaryotes and eukaryotes

[Genes in model organisms]
* Saccharomyces cerevisiae (budding yeast): MRPL7
* Arabidopsis thaliana (thale cress): AT4G01310
* Escherichia coli K-12 MG1655: rplE
* Bacillus subtilis subsp. subtilis 168: rplE
* Schizosaccharomyces pombe (fission yeast): mrpl7
* Oryza sativa japonica (Japanese rice): rpl5
* Mycobacterium tuberculosis H37Rv: rplE
* Pseudomonas aeruginosa PAO1: rplE
* Synechocystis sp. PCC 6803: rpl5

[Cross-references]
* COG: COG0094
* GO: 0005762 0022625

[References]
* Korepanov AP et al. Protein L5 is crucial for in vivo assembly of the bacterial 50S ribosomal subunit central protuberance. Nucleic Acids Res 40:9153-9 (2012) doi:10.1093/nar/gks676
